Pathway: L-tryptophan biosynthesis
Organism: Thermoanaerobacter sp. (strain X514)

Class: Amino-acid biosynthesis

Sub-pathway: L-tryptophan from chorismate
Step 2 of 5: Anthranilate phosphoribosyltransferase, gene trpD (Teth514_1867), UniProt B0K2U2, EC 2.4.2.18
  N-(5-phospho-beta-D-ribosyl)anthranilate + diphosphate = 5-phospho-alpha-D-ribose 1-diphosphate + anthranilate [RHEA:11768]
  Cofactors: Mg(2+)
  Evidence for the pathway: by sequence model
Step 3 of 5: N-(5'-phosphoribosyl)anthranilate isomerase, gene trpF (Teth514_1865), UniProt B0K2U0, EC 5.3.1.24
  N-(5-phospho-beta-D-ribosyl)anthranilate = 1-(2-carboxyphenylamino)-1-deoxy-D-ribulose 5-phosphate [RHEA:21540]
  Evidence for the pathway: by sequence model
Step 4 of 5: Indole-3-glycerol phosphate synthase, gene trpC (Teth514_1866), UniProt B0K2U1, EC 4.1.1.48
  1-(2-carboxyphenylamino)-1-deoxy-D-ribulose 5-phosphate + H(+) = (1S,2R)-1-C-(indol-3-yl)glycerol 3-phosphate + CO2 + H2O [RHEA:23476]
  Evidence for the pathway: by sequence model
Step 5 of 5: Tryptophan synthase alpha chain, gene trpA (Teth514_1863), UniProt B0K2T8, EC 4.2.1.20
  (1S,2R)-1-C-(indol-3-yl)glycerol 3-phosphate + L-serine = D-glyceraldehyde 3-phosphate + L-tryptophan + H2O [RHEA:10532]
  Function: The alpha subunit is responsible for the aldol cleavage of indoleglycerol phosphate to indole and glyceraldehyde 3-phosphate.
  Evidence for the pathway: by sequence model
Step 5 of 5: Tryptophan synthase beta chain, gene trpB (Teth514_1864), UniProt B0K2T9, EC 4.2.1.20
  (1S,2R)-1-C-(indol-3-yl)glycerol 3-phosphate + L-serine = D-glyceraldehyde 3-phosphate + L-tryptophan + H2O [RHEA:10532]
  Cofactors: pyridoxal 5'-phosphate
  Evidence for the pathway: by sequence model
